Reaction: NADH (MNXM10) + H(+) (MNXM1) + 5beta-dihydrocortisol (MNXM735117) = tetrahydrocortisol (MNXM735651) + NAD(+) (MNXM8)
Mass and charge balanced.
Compounds:
- NADH (MNXM10; chebi:57945), C21H27N7O14P2, charge -2, SMILES NC(=O)C1=CN([C@@H]2O[C@H](COP(=O)([O-])OP(=O)([O-])OC[C@H]3O[C@@H](N4C=NC5=C4N=CN=C5N)[C@H](O)[C@@H]3O)[C@@H](O)[C@H]2O)C=CC1
- H(+) (MNXM1; mnx:PROTON), H, charge 1, SMILES [H+]
- 5beta-dihydrocortisol (MNXM735117; chebi:732), C21H32O5, charge 0, SMILES C[C@]12CCC(=O)C[C@H]1CC[C@@H]1[C@@H]2[C@@H](O)C[C@@]2(C)[C@H]1CC[C@]2(O)C(=O)CO
- tetrahydrocortisol (MNXM735651; chebi:28320), C21H34O5, charge 0, SMILES C[C@]12CC[C@@H](O)C[C@H]1CC[C@@H]1[C@@H]2[C@@H](O)C[C@@]2(C)[C@H]1CC[C@]2(O)C(=O)CO
- NAD(+) (MNXM8; chebi:57540), C21H26N7O14P2, charge -1, SMILES NC(=O)C1=CC=C[N+]([C@@H]2O[C@H](COP(=O)([O-])OP(=O)([O-])OC[C@H]3O[C@@H](N4C=NC5=C4N=CN=C5N)[C@H](O)[C@@H]3O)[C@@H](O)[C@H]2O)=C1

The same reaction in each source database:
- KEGG: Urocortisol + NAD+ <=> Dihydrocortisol + NADH + H+
- ModelSEED: NAD + Urocortisol = NADH + H+ + 5beta-Pregnane-11beta,17alpha,21-triol-3,20-dione

Names: urocortisol:NAD+ oxidoreductase (B-specific); Urocortisol:NAD+ oxidoreductase (B-specific); R04832; 3alpha-hydroxysteroid 3-dehydrogenase (Si-specific)
EC numbers: 1.1.1.50 (3alpha-hydroxysteroid 3-dehydrogenase (Si-specific))
Source identifiers: KEGG R04832, ModelSEED rxn03302
MetaNetX MNXR109149
